Set: BREAKFIELD_PREDICTED_ATH-MIR169J
Species: Arabidopsis thaliana
Database: PlantGSEA
Description: Predicted targets of ath-miR169j according to Breakfield et al., Genome Research 2011.
Collection: other

Genes (12):
AT2G17930, AT3G19540, AT5G42120, MIR169b, MIR169c, NF-YA1, NF-YA10, NF-YA2, NF-YA3, NF-YA5, NF-YA8, NF-YA9
